Curated chemical-gene interactions, Comparative Toxicogenomics Database
Organism: Homo sapiens

Interactions in context:
- the compound inhibits the reaction [N-Methylscopolamine binds to CHRM1 protein] (PMID 9846649)
- the compound inhibits the reaction [N-Methylscopolamine binds to CHRM2 protein] (PMID 9846649)
- the compound inhibits the reaction [N-Methylscopolamine binds to CHRM3 protein] (PMID 9846649)
- the compound inhibits the reaction [N-Methylscopolamine binds to CHRM4 protein] (PMID 9846649)
- the compound inhibits the reaction [N-Methylscopolamine binds to CHRM5 protein] (PMID 9846649)

Compound: Pipecuronium (MeSH D017300)
